MIBiG BGC0000264: resistomycin, resistoflavine

Organism: Streptomyces resistomycificus (NCBI taxon 67356)
Biosynthetic class: PKS, Type II
Locus: AJ585192.1. Evidence linking the locus to the compound: Heterologous expression
Annotation: completeness complete, quality questionable.

Compounds
- resistomycin: C22H16O6, 376.0947 Da; SMILES CC1=CC(=C2C3=C4C(=CC(=C13)O)C(C(=O)C5=C(C=C(C(=C45)C2=O)O)O)(C)C)O; bioactivity: antibacterial, antifungal, antioxidant (inhibits apoptosis), antiviral (inhibits HIV-1 protease), cytotoxic; database ids pubchem:5282060, chemspider:4445287
- resistoflavine: C22H16O7, 392.0896 Da; SMILES CC1=C2C(=O)C=C3C(C)(C)C(=O)C4=C(O)C=C(O)C5=C4C3(O)C2=C(C(O)=C1)C5=O; bioactivity: antibacterial, antifungal, cytotoxic; database ids npatlas:NPA019089

Genes, in cluster order
- remQ (CAE51169.1): RemQ protein. predicted role: regulatory
- remR (CAE51170.1): RemR protein. predicted role: regulatory
- remF (CAE51171.1): Cyclase containing zinc. role: scaffold biosynthesis (shown by knock-out)
- remG (CAE51172.1): C-dimethyltransferse. role: tailoring (shown by knock-out)
- remH (CAE51173.1): RemH protein. predicted role: biosynthetic, additional
- remA (CAE51174.1): RemA protein. predicted role: biosynthetic; domain order PKS_KS(Iterative-KS)
- remB (CAE51175.1): RemB protein. predicted role: biosynthetic; domain order PKS_KS(Modular-KS)
- remD (CAE51176.1): RemD protein. domain order ACPS
- remC (CAE51177.1): RemC protein. predicted role: biosynthetic, additional; domain order PP-binding
- remI (CAE51178.1): RemI protein. predicted role: biosynthetic, additional; domain order Polyketide_cyc2
- remJ (CAE51179.1): RemJ protein. predicted role: biosynthetic, additional
- remK (CAE51180.1): RemK protein
- remL (CAE51181.1): RemL protein. role: scaffold biosynthesis (shown by knock-out)
- remE (CAE51182.1): RemE protein. predicted role: biosynthetic, additional; domain order PKS_AT
- remM (CAE51183.1): RemM protein. predicted role: regulatory
- remO (CAE51184.1): Resistomycin hydroxylase. role: tailoring (shown by knock-out; other in vivo study; activity assay); domains Trp_halogenase
- remN (CAE51185.1): RemN protein. predicted role: transport
- remP (CAE51186.1): RemP protein. predicted role: regulatory

References: PMID 14982421, PMID 17090047, PMID 17914826, PMID 19665022, PMID 8150707, PMID 812270, PMID 12440735, PMID 16580188